MRGPRX4
Organism: Homo sapiens
Identifier: Q96LA9
Protein name: Mas-related G protein-coupled receptor member X4

Regulation collected from pathway and interaction resources:
1. PENK (Proenkephalin-A) acts on MRGPRX4 [Ramilowski2015; PMID 11850634, 15163697, 23396314]
2. E2F4 (Transcription factor E2F4) regulates transcription of MRGPRX4 [HTRIdb; PMID 17531812]

Intercellular roles and location: cell surface, extracellular, plasma membrane, plasma membrane transmembrane, receptor, transmembrane